Organism: Homo sapiens

Subunits:
X-ray repair cross-complementing protein 5 (XRCC5, UniProt P13010), EC 3.6.4.-. Single-stranded DNA-dependent ATP-dependent helicase. Has a role in chromosome translocation. The DNA helicase II complex binds preferentially to fork-like ends of double-stranded DNA in a cell cycle-dependent manner. It works in the 3'-5' direction. Binding to DNA may be mediated by XRCC6. Involved in DNA non-homologous end joining (NHEJ) required for double-strand break repair and V(D)J recombination. The XRCC5/6 dimer acts as regulatory subunit of the DNA-dependent protein kinase complex DNA-PK by increasing the affinity of the catalytic subunit PRKDC to DNA by 100-fold. The XRCC5/6 dimer is probably involved in stabilizing broken DNA ends and bringing them together. The assembly of the DNA-PK complex to DNA ends is required for the NHEJ ligation step. In association with NAA15, the XRCC5/6 dimer binds to the osteocalcin promoter and activates osteocalcin expression. The XRCC5/6 dimer probably also acts as a 5'-deoxyribose-5-phosphate lyase (5'-dRP lyase), by catalyzing the beta-elimination of the 5' deoxyribose-5-phosphate at an abasic site near double-strand breaks. XRCC5 probably acts as the catalytic subunit of 5'-dRP activity, and allows to 'clean' the termini of abasic sites, a class of nucleotide damage commonly associated with strand breaks, before such broken ends can be joined. The XRCC5/6 dimer together with APEX1 acts as a negative regulator of transcription.
X-ray repair cross-complementing protein 6 (XRCC6, UniProt P12956), EC 3.6.4.-; 4.2.99.-. Single-stranded DNA-dependent ATP-dependent helicase. Has a role in chromosome translocation. The DNA helicase II complex binds preferentially to fork-like ends of double-stranded DNA in a cell cycle-dependent manner. It works in the 3'-5' direction. Binding to DNA may be mediated by XRCC6. Involved in DNA non-homologous end joining (NHEJ) required for double-strand break repair and V(D)J recombination. The XRCC5/6 dimer acts as regulatory subunit of the DNA-dependent protein kinase complex DNA-PK by increasing the affinity of the catalytic subunit PRKDC to DNA by 100-fold. The XRCC5/6 dimer is probably involved in stabilizing broken DNA ends and bringing them together. The assembly of the DNA-PK complex to DNA ends is required for the NHEJ ligation step. Required for osteocalcin gene expression. Probably also acts as a 5'-deoxyribose-5-phosphate lyase (5'-dRP lyase), by catalyzing the beta-elimination of the 5' deoxyribose-5-phosphate at an abasic site near double-strand breaks. 5'-dRP lyase activity allows to 'clean' the termini of abasic sites, a class of nucleotide damage commonly associated with strand breaks, before such broken ends can be joined. The XRCC5/6 dimer together with APEX1 acts as a negative regulator of transcription.

Enzyme or complex: Ku antigen complex